Target: LAMB3
Organism: Homo sapiens
Identifier: Q13751
Protein name: Laminin subunit beta-3

Regulation collected from pathway and interaction resources:
- Signalling regulators without a cited paper, each activates LAMB3: CASP3, CASP7, EGF, EGFR, PRKCA [Wang]
- AR (Androgen receptor) regulates transcription of LAMB3 [HTRIdb; PMID 20610535]
- SMAD4 (SMAD family member 4) induces transcription of LAMB3 [ExTRI, NTNU.Curated; PMID 18664273]
- TRIM28 (Transcription intermediary factor 1-beta) regulates transcription of LAMB3 [PAZAR; PMID 17542650]
- hsa-miR-218 targets the mRNA of LAMB3 [miR2Disease, miRTarBase, miRecords; PMID 17998940, 23159910, 23483249]
- hsa-miR-24-3p targets the mRNA of LAMB3 [miRTarBase; PMID 32039003]
- Binding partners, no direction known: LAMA3 [HPRD, NetPath, Wang; PMID 7775432, 12867433, 8143784]; LAMC2 [HPRD, NetPath, Wang; PMID 10964684, 12867433, 8143784]; THBS1 [HINT, HPRD; PMID 18254948, 9840442]

Intercellular roles and location: adhesion, ecm, extracellular, intracellular, ligand, matrix adhesion, secreted
NetPath pathways: Alpha6 Beta4 Integrin